Fam220a (MGI:MGI:1914488)
Organism: Mus musculus
Type: Gene Ontology causal activity model

Annotated activities:
- Fam220a has STAT family protein binding; input Stat3 [PMID 26026268]
- Fam220a acts causally upstream of or within positive regulation of protein binding [PMID 26026268]
- Fam220a acts causally upstream of or within negative regulation of transcription by RNA polymerase II (input Stat3) [PMID 26026268]
- Fam220a acts causally upstream of or within protein dephosphorylation (input Stat3) [PMID 26026268]
- Fam220a has protein binding; input Ptpn2 [PMID 26026268]
Other statements:
- Fam220a (located in nucleus) [PMID 26026268]